Published model iRS1597: Geraniol degradation
Organism: Arabidopsis thaliana
4 reactions and 6 genes.
The model file names no subsystems; reactions are grouped by the subsystem or pathway that their identifiers have in BiGG, VMH, KEGG or MetaCyc, so a group may be only a fragment of its pathway.

- CoA + 7-Methyl-3-oxo-6-octenoyl-CoA -> Acetyl-CoA + 5-Methylhex-4-enoyl-CoA in the cytoplasm. 7-methyl-3-oxo-6-octenoyl-CoA:acetyl-CoA C-acyltransferase, encoded by PKT4 [AT1G04710] or (PKT3 [AT2G33150] and KAT5 [AT5G48880]).
- FAD + 5-Methylhex-4-enoyl-CoA <-> FADH2 + (2E)-5-Methylhexa-2,4-dienoyl-CoA in the cytoplasm. R08092_c, encoded by DET2 [AT2G38050].
- H2O + (2E)-5-Methylhexa-2,4-dienoyl-CoA -> 3-Hydroxy-5-methylhex-4-enoyl-CoA in the cytoplasm. 3-hydroxy-5-methylhex-4-enoyl-CoA hydro-lyase, encoded by ECHIA [AT4G16210] or AT4G16800.
- CoA + 5-Methyl-3-oxo-4-hexenoyl-CoA -> Acetyl-CoA + 3-Methylcrotonyl-CoA in the cytoplasm. 3-methylcrotonyl-CoA:acetyl-CoA C-acyltransferase, encoded by PKT4 [AT1G04710] or (PKT3 [AT2G33150] and KAT5 [AT5G48880]).